Organism: Homo sapiens

Ligands in cell-cell communication lists:
Zinc: listed by MEBOCOST; metabolite channel

Receptor: ZACN
Protein name: Ligand-gated cation channel ZACN